Organism: Mycobacterium marinum (strain ATCC BAA-535 / M)

Sub-pathway: AMP from ADP
Step 1 of 1: Adenylate kinase, gene adk (MMAR_1071), UniProt B2HCV5, EC 2.7.4.3
  AMP + ATP = 2 ADP [RHEA:12973]
  Location: Cytoplasm
  Function: Catalyzes the reversible transfer of the terminal phosphate group between ATP and AMP. Plays an important role in cellular energy homeostasis and in adenine nucleotide metabolism.
  Evidence for the pathway: by sequence model

Sub-pathway: AMP from adenine
Step 1 of 1: Adenine phosphoribosyltransferase, gene apt (MMAR_2123), UniProt B2HN75, EC 2.4.2.7
  AMP + diphosphate = 5-phospho-alpha-D-ribose 1-diphosphate + adenine [RHEA:16609]
  Location: Cytoplasm
  Function: Catalyzes a salvage reaction resulting in the formation of AMP, that is energically less costly than de novo synthesis.
  Evidence for the pathway: by sequence model

Pathway: AMP biosynthesis via salvage pathway (purine metabolism) in Mycobacterium marinum (strain ATCC BAA-535 / M).
